Lumirhodopsin (cpd03511) in ModelSEED biochemistry

formula C20H28R, charge 0, mass 269.0; SMILES *=C/C=C(C)/C=C/C=C(C)/C=C/C1=C(C)CCCC1(C)C

KEGG C05915; BiGG lumirhodopsin

Formed in:
- Bathorhodopsin <=> Lumirhodopsin (rxn03415)
Consumed in:
- Lumirhodopsin <=> Metarhodopsin (rxn04144)